Rad54l2 (MGI:MGI:1933196)
Organism: Mus musculus
Type: Gene Ontology causal activity model

Annotated activities:
- Rad54l2 has ATP binding [PMID 12058073]
- Rad54l2 has ATP hydrolysis activity [PMID 12058073]
- Rad54l2 acts causally upstream of or within positive regulation of transcription by RNA polymerase II [PMID 12058073]
- Rad54l2 has protein binding [PMID 12058073]
- Rad54l2 has protein binding; input Snurf [PMID 12058073]
- Rad54l2 has protein kinase binding; input Dyrk1a [PMID 15199138]
- Rad54l2 has transcription coregulator activity [PMID 15199138]
Other statements:
- Rad54l2 (located in nuclear speck) [PMID 12058073]
- Rad54l2 (located in nucleus) [PMID 12058073]